Organism: Homo sapiens

Complexes listed under this subunit:
- [this subunit], MFSD2A [PDB; PDB:7oix]
- [this subunit] x3 [PDB; PDB:1y4m, PDB:6rx3]

Subunit: ERVFRD-1